Reaction: acetylene + a reduced ferredoxin [iron-sulfur] cluster + ATP + H2O = an oxidized ferredoxin [iron-sulfur] cluster + ADP + ethene + phosphate
Not balanced or not checked.

The same reaction in each source database:
- KEGG: Acetylene + Reduced ferredoxin + 2 H+ + ATP + H2O <=> Ethylene + Oxidized ferredoxin + ADP + Orthophosphate
- ModelSEED: H2O + ATP + H+ + Ethyne + Reducedferredoxin = ADP + Phosphate + Ethylene + Oxidizedferredoxin

Names: reduced ferredoxin:acetylene oxidoreductase (ATP-hydrolysing); R05496; nitrogenase
EC numbers: 1.18.6.1 (nitrogenase)
Source identifiers: KEGG R05496, ModelSEED rxn06926
MetaNetX MNXR109633
